Equation: validoxylamine A + UDP-alpha-D-glucose = validamycin A + UDP + H(+)
Left side:
- validoxylamine A [validoxylamine A(1+)]: CHEBI:111505; formula C14H26NO8, charge 1; SMILES OCC1=C[C@H]([NH2+][C@H]2C[C@H](CO)[C@@H](O)[C@H](O)[C@H]2O)[C@H](O)[C@@H](O)[C@@H]1O
- UDP-alpha-D-glucose [UDP-α-D-glucose(2−)]: CHEBI:58885; formula C15H22N2O17P2, charge -2; SMILES O=c1ccn([C@@H]2O[C@H](COP(=O)([O-])OP(=O)([O-])O[C@H]3O[C@H](CO)[C@@H](O)[C@H](O)[C@H]3O)[C@@H](O)[C@H]2O)c(=O)[nH]1
Right side:
- validamycin A [validamycin A(1+)]: CHEBI:90869; formula C20H36NO13, charge 1; SMILES OCC1=C[C@H]([NH2+][C@H]2C[C@H](CO)[C@@H](O[C@@H]3O[C@H](CO)[C@@H](O)[C@H](O)[C@H]3O)[C@H](O)[C@H]2O)[C@H](O)[C@@H](O)[C@@H]1O
- UDP [UDP(3−)]: CHEBI:58223; formula C9H11N2O12P2, charge -3; SMILES O=c1ccn([C@@H]2O[C@H](COP(=O)([O-])OP(=O)([O-])[O-])[C@@H](O)[C@H]2O)c(=O)[nH]1
- H(+) [hydron]: CHEBI:15378; formula H, charge 1; SMILES [H+]
Reaction SMILES (left to right): OCC1=C[C@H]([NH2+][C@H]2C[C@H](CO)[C@@H](O)[C@H](O)[C@H]2O)[C@H](O)[C@@H](O)[C@@H]1O.O=C1C=CN([C@@H]2O[C@H](COP(=O)([O-])OP(=O)([O-])O[C@H]3O[C@H](CO)[C@@H](O)[C@H](O)[C@H]3O)[C@@H](O)[C@H]2O)C(=O)N1>>OCC1=C[C@H]([NH2+][C@H]2C[C@H](CO)[C@@H](O[C@@H]3O[C@H](CO)[C@@H](O)[C@H](O)[C@H]3O)[C@H](O)[C@H]2O)[C@H](O)[C@@H](O)[C@@H]1O.O=C1C=CN([C@@H]2O[C@H](COP(=O)([O-])OP(=O)([O-])[O-])[C@@H](O)[C@H]2O)C(=O)N1.[H+]
Status: approved, chemically balanced.

Enzymes curated in Swiss-Prot (2 proteins, 2 organisms):
- Streptomyces hygroscopicus subsp. jinggangensis (strain 5008): valG (H2K893; experimental; PMID:16632251, PMID:18563934)
- Streptomyces hygroscopicus subsp. limoneus: vldK (Q15JF5; by similarity)

Literature: PMID:18563934, PMID:16632251

Enzyme classification: EC 2.4.1.338, validoxylamine A glucosyltransferase
Cross-references: MetaCyc RXN-9148; KEGG R11241
Rhea entry RHEA:49388.
